A lipid-related gene of Macaca mulatta (LIPID MAPS Proteome Database).

Together, these records describe PRMT3, protein arginine methyltransferase 3 (Macaca mulatta).